palmatine
Mus musculus, Comparative Toxicogenomics Database, MeSH C005413

Palmatine results in increased secretion of protein:
- Il1b, Il6 (PMID 35997646)

Interactions in context:
- ABCB1A protein results in increased export of palmatine (PMID 20410605)
- palmatine inhibits the reaction [ABCB1A protein results in increased export of Fluorescent Dyes] (PMID 20410605)
- palmatine inhibits the reaction [Lipopolysaccharides results in increased expression of ACHE protein] (PMID 37815058)
- palmatine inhibits the reaction [Lipopolysaccharides results in decreased phosphorylation of AKT1 protein] (PMID 37815058)
- palmatine inhibits the reaction [Lipopolysaccharides results in increased expression of BAX protein] (PMID 36169195)
- palmatine inhibits the reaction [Lipopolysaccharides results in decreased expression of BCL2 protein] (PMID 36169195)
- palmatine inhibits the reaction [Lipopolysaccharides results in decreased expression of CAT protein] (PMID 37815058)
- palmatine inhibits the reaction [Lipopolysaccharides results in decreased phosphorylation of GSK3B protein] (PMID 37815058)
- palmatine inhibits the reaction [Lipopolysaccharides results in decreased expression of HMOX1 protein] (PMID 36169195)
- palmatine inhibits the reaction [Lipopolysaccharides results in increased expression of IL1B protein] (PMID 36169195, 37815058)
- palmatine inhibits the reaction [Lipopolysaccharides results in increased secretion of IL1B protein] (PMID 35997646)
- palmatine inhibits the reaction [Lipopolysaccharides results in increased expression of IL6 protein] (PMID 36169195, 37815058)
- palmatine inhibits the reaction [Lipopolysaccharides results in increased secretion of IL6 protein] (PMID 35997646)
- palmatine inhibits the reaction [Lipopolysaccharides results in decreased expression of NFE2L2 protein] (PMID 36169195)
- palmatine inhibits the reaction [Lipopolysaccharides results in increased expression of TNF protein] (PMID 36169195, 37815058)
- palmatine inhibits the reaction [Lipopolysaccharides results in increased secretion of TNF protein] (PMID 35997646)

Effects on cell and tissue processes:
- palmatine inhibits the reaction [[Lipopolysaccharides affects acetylcholine metabolic process] which results in decreased abundance of Acetylcholine], in Hippocampus (PMID 37815058)
- palmatine inhibits the reaction [Lipopolysaccharides results in increased apoptotic process], in Hippocampus, Neurons, Cell Line (PMID 36169195)
- palmatine inhibits the reaction [Lipopolysaccharides affects learning] (PMID 37815058)
- palmatine inhibits the reaction [[Lipopolysaccharides results in increased lipid oxidation] which results in increased abundance of Malondialdehyde], in Hippocampus (PMID 37815058)
- palmatine inhibits the reaction [Lipopolysaccharides affects locomotion involved in locomotory behavior] (PMID 37815058)
- palmatine inhibits the reaction [Lipopolysaccharides affects memory] (PMID 37815058)
- palmatine inhibits the reaction [Lipopolysaccharides results in increased necrotic cell death], in Brain, Neurons (PMID 37815058)
- palmatine inhibits the reaction [Lipopolysaccharides results in increased negative regulation of membrane potential], in Hippocampus, Neurons, Cell Line (PMID 36169195)
- palmatine inhibits the reaction [Lipopolysaccharides results in increased reactive oxygen species biosynthetic process], in Hippocampus, Neurons, Cell Line (PMID 36169195)
